Receptor: Ephb3
Organism: Mus musculus
Protein name: Ephrin type-B receptor 3

Ligands in cell-cell communication lists:
1. Efnb1 (Ephrin-B1): listed by Baccin 2020, Cain 2020, CellChatDB v2, CellTalkDB, ConnectomeDB2025, Ding 2016, LIANA mouse consensus, NicheNet v1, OmniPath ligrecextra, Skelly 2018; EPHB signalling; cell-cell contact; stimulation; membrane ligand; curators' verdict: not expressed; PMID 15114347, 11114742, 22568954, 24003208, 9330863, 23331499, 9576626
2. Efnb2 (Ephrin-B2): listed by Baccin 2020, Cain 2020, CellChatDB v2, CellTalkDB, ConnectomeDB2025, Ding 2016, LIANA mouse consensus, NicheNet v1, OmniPath ligrecextra, Skelly 2018; EPHB signalling; cell-cell contact; stimulation; membrane ligand; curators' verdict: not expressed; PMID 15114347, 22568954, 24003208, 11114742, 8559144, 9330863, 23331499, 9576626
3. Efnb3 (Ephrin-B3): listed by Baccin 2020, Cain 2020, CellChatDB v2, CellTalkDB, ConnectomeDB2025, LIANA mouse consensus, NicheNet v1, OmniPath ligrecextra, Skelly 2018; EPHB signalling; cell-cell contact; stimulation; membrane ligand; curators' verdict: not expressed; PMID 15114347, 11114742, 22568954, 9484836, 21071413, 9330863, 24003208, 9267020, 18988627, 23331499
4. Efna4 (Ephrin-A4): listed by ConnectomeDB2025, NicheNet v1; predicted; PMID 22568954
5. Efna1 (Ephrin-A1): listed by NicheNet v1; predicted
6. Efna2 (Ephrin-A2): listed by NicheNet v1; predicted
7. Efna3 (Ephrin-A3): listed by NicheNet v1; predicted
8. Efna5 (Ephrin-A5): listed by NicheNet v1; predicted
9. Insl6 (Insulin-like peptide INSL6): listed by Yuzwa 2016